BRPF3 (Homo sapiens): relations recorded in Comparative Toxicogenomics Database
This database curates links between chemicals and genes. Its gene-to-gene pairs are inferred by rule, often only because both genes are linked to the same chemical, so the cited papers may not show a direct effect.

BRPF3 has its expression controlled by NOG [PMID 27188386].
BRPF3 has its state changed by AQP7 [PMID 11972053, 32406909]; AQP9 [PMID 11972053, 19341753, 32406909]; AS3MT [PMID 28537708, 32406909]; CTSL [PMID 23968587, 32406909]; GSTO1 [PMID 16930657, 32406909]; PNP [PMID 12928150, 19248796, 32406909]; SLCO1B1 [PMID 16479312, 32406909].
BRPF3 is affected by (-)-epigallocatechin 3-gallate [PMID 22079256]; 2-methylcholine [PMID 21179406]; 4,4'-sulfonyldiphenol [PMID 31601247]; CGP 52608 [PMID 28238834]; FR900359 [PMID 37730182]; Lactic Acid [PMID 30851411]; N(alpha)-methyl-L-tryptophan [PMID 31054353]; acrolein [PMID 32845096]; acrylamide [PMID 32763439]; aldehyde [PMID 25014914]; aristolochic acid A [PMID 33212167]; arsenite(3-) [PMID 32406909]; atrazine [PMID 22378314]; benzo[a]pyrene [PMID 27901495]; bisphenol A [PMID 30903817, 32145629]; butanal [PMID 26079696]; cadmium atom [PMID 35301059]; caffeine [PMID 35688186]; copper(II) sulfate [PMID 19549813]; cyclosporin A [PMID 25562108]; dicrotophos [PMID 28302478]; dorsomorphin [PMID 27188386]; doxorubicin [PMID 29803840]; fulvestrant [PMID 31601247]; glycidyl methacrylate [PMID 36641056].
BRPF3 is affected by lead(0) [PMID 28903495]; methyl methanesulfonate [PMID 23649840]; ozone [PMID 32845096, 35430440]; pentanal [PMID 26079696]; potassium chromate [PMID 22079256]; propanal [PMID 26079696]; sunitinib [PMID 31533062]; temozolomide [PMID 31758290]; valproic acid [PMID 19101580, 23179753, 24935251, 25979313, 26272509, 27188386 and 2 more]; vorinostat [PMID 27188386].
BRPF3 is in a complex with G3BP1; RORA.